Candidate Homo sapiens genes, from OCR of the figure and alias matching: PTEN, AR, BAD, ERG, TF, PLAT, PLAU, ZEB1

Caption: The identification of key molecular alterations in PCa signaling KEGG pathway. Eight out of 13 genes (BCL2, CASP9, CCND1, CDKN1A, EGF, HSP90B1, MAPK3, and TP53) were identified and marked with the red star by KEGG signaling pathway for PCa.
Paper: Environmental Phenol and Paraben Exposure Risks and Their Potential Influence on the Gene Expression Involved in the Prognosis of Prostate Cancer. Diaaidden Alwadi, et al. Int J Mol Sci. 2022 Apr;23(7):3679. PMC8998918, F4
Pathway figure: Environmental Phenol and Paraben Exposure Risks and Their Potential Influence on the Gene Expression Involved in the Prognosis of Prostate Cancer
